Type: synthetic organic

Targets:
1. A1 receptor [Adora1] (antagonist; pKi 4.4; rat; PMID 8691424)
2. A2A receptor [ADORA2A] (antagonist; pKi 4.3; human; PMID 8691424)

Ligand: MRS1084